MNXR118179: reaction in the MetaNetX namespace

Reaction: 2 nitric oxide [side 1] + 2 e(-) [side 2] = nitrous oxide [side 1] + H2O [side 1]
Not balanced or not checked. Transport between compartments.
Compounds:
- nitric oxide (MNXM1107902; chebi:16480), NO, charge 0, SMILES [N]=O
- e(-) (MNXM861; chebi:10545)
- nitrous oxide (MNXM738430; chebi:17045), N2O, charge 0, SMILES N#[N+][O-]
- H2O (WATER; mnx:WATER), H2O, charge 0, SMILES [H]O[H]

The same reaction in each source database:
- MetaCyc RXN-13579: 2 nitric oxide [outside] + 2 H+ [outside] + 2 E- [inside] => nitrous oxide [outside] + H2O [outside]
